A KEGG ortholog group

Pathways
* Lysosome (map04142)

Functional classification
* KEGG Orthology (KO) > Brite Hierarchies > Protein families: genetic information processing > Membrane trafficking
* Membrane trafficking > Endosome - Lysosome transport > Arf GTPases and associated proteins > BLOC-one-related complex (BORC)

Name of this ortholog: BLOC-1 related complex subunit 6
KEGG ortholog K20820
Symbol: BORCS6

Genes in model organisms
* Homo sapiens (human): BORCS6
* Mus musculus (house mouse): Borcs6
* Drosophila melanogaster (fruit fly): BORCS6
* Caenorhabditis elegans (nematode): blos-7
* Rattus norvegicus (rat): Borcs6
* Danio rerio (zebrafish): borcs6

References
* Pu J et al. BORC, a multisubunit complex that regulates lysosome positioning. Dev Cell 33:176-88 (2015) doi:10.1016/j.devcel.2015.02.011
